Reduced ferredoxin
KEGG compound C00138
Also called: Reduced ferredoxin [iron-sulfur] cluster

Reactions
16 ATP + 16 H2O + 8 Reduced ferredoxin <=> 8 e- + 16 Orthophosphate + 16 ADP + 8 Oxidized ferredoxin (R00002, EC 1.18.6.1)
2 Reduced ferredoxin + 2 H+ <=> Hydrogen + 2 Oxidized ferredoxin (R00019, EC 1.12.7.2, 1.12.99.-)
2 L-Glutamate + 2 Oxidized ferredoxin <=> L-Glutamine + 2-Oxoglutarate + 2 Reduced ferredoxin + 2 H+ (R00021, EC 1.4.7.1)
Ammonia + 2 H2O + 6 Oxidized ferredoxin <=> Nitrite + 6 Reduced ferredoxin + 6 H+ (R00790, EC 1.7.7.1)
Nitrite + H2O + 2 Oxidized ferredoxin <=> Nitrate + 2 Reduced ferredoxin (R00791, EC 1.7.7.2)
Hydrogen sulfide + 6 Oxidized ferredoxin + 3 H2O <=> Sulfite + 6 Reduced ferredoxin + 6 H+ (R00859, EC 1.8.7.1)
2 Reduced ferredoxin + NADP+ + H+ <=> 2 Oxidized ferredoxin + NADPH (R01195, EC 1.18.1.2)
2 Reduced ferredoxin + Acetyl-CoA + CO2 + 2 H+ <=> 2 Oxidized ferredoxin + Pyruvate + CoA (R01196, EC 1.2.7.1, 1.2.7.11)
2 Reduced ferredoxin + Succinyl-CoA + CO2 + 2 H+ <=> 2 Oxidized ferredoxin + 2-Oxoglutarate + CoA (R01197, EC 1.2.7.11, 1.2.7.3)
2 Oxidized ferredoxin + 2-Oxobutanoate + CoA <=> 2 Reduced ferredoxin + Propanoyl-CoA + CO2 + 2 H+ (R01199, EC 1.2.7.1)
5,10-Methylenetetrahydrofolate + 2 Reduced ferredoxin + 2 H+ <=> 5-Methyltetrahydrofolate + 2 Oxidized ferredoxin (R01217, EC 1.5.7.1)
Progesterone + 2 Reduced ferredoxin + Oxygen + 2 H+ <=> 11beta-Hydroxyprogesterone + 2 Oxidized ferredoxin + H2O (R02218, EC 1.14.15.4)
Benzoyl-CoA + Reduced ferredoxin + 2 ATP + 2 H2O <=> Cyclohexa-1,5-diene-1-carbonyl-CoA + Oxidized ferredoxin + 2 Orthophosphate + 2 ADP (R02451, EC 1.3.7.8)
Benzyl alcohol + 2 Oxidized ferredoxin + H2O <=> Toluene + Oxygen + 2 Reduced ferredoxin + 2 H+ (R02550, EC 1.14.15.26, 1.14.13.-)
11-Deoxycortisol + 2 Reduced ferredoxin + Oxygen + 2 H+ <=> Cortisol + 2 Oxidized ferredoxin + H2O (R02843, EC 1.14.15.4)
Formylmethanofuran + 2 Oxidized ferredoxin + H2O <=> Methanofuran + 2 Reduced ferredoxin + CO2 + 2 H+ (R03015, EC 1.2.7.12)
6-Hydroxynicotinate + Reduced ferredoxin <=> 6-Oxo-1,4,5,6-tetrahydronicotinate + Oxidized ferredoxin (R03164, EC 1.3.7.1)
17alpha-Hydroxyprogesterone + 2 Reduced ferredoxin + Oxygen + 2 H+ <=> 21-Deoxycortisol + 2 Oxidized ferredoxin + H2O (R03329, EC 1.14.15.4)
Octadecanoyl-[acyl-carrier protein] + 2 Reduced ferredoxin + Oxygen + 2 H+ <=> Oleoyl-[acyl-carrier protein] + 2 Oxidized ferredoxin + 2 H2O (R03370, EC 1.14.19.2)
Hydrogen selenide + 6 Oxidized ferredoxin + 3 H2O <=> Selenite + 6 Reduced ferredoxin + 8 H+ (R03600, EC 1.8.7.1)
(3Z)-Phytochromobilin + 2 Oxidized ferredoxin <=> Biliverdin + 2 Reduced ferredoxin (R03678, EC 1.3.7.4)
11-Deoxycorticosterone + 2 Reduced ferredoxin + Oxygen + 2 H+ <=> Corticosterone + 2 Oxidized ferredoxin + H2O (R03851, EC 1.14.15.4)
17alpha,21-Dihydroxypregnenolone + 2 Reduced ferredoxin + Oxygen + 2 H+ <=> 11beta,17alpha,21-Trihydroxypregnenolone + 2 Oxidized ferredoxin + H2O (R04850, EC 1.14.15.4)
16 ATP + Nitrogen + 8 Reduced ferredoxin + 8 H+ + 16 H2O <=> 16 Orthophosphate + 16 ADP + 8 Oxidized ferredoxin + 2 Ammonia + Hydrogen (R05185, EC 1.18.6.1)
p-Cymene + Oxygen + 2 Reduced ferredoxin + 2 H+ <=> p-Cumic alcohol + 2 Oxidized ferredoxin + H2O (R05266, EC 1.14.15.25)
6-Deoxyerythronolide B + 2 Reduced ferredoxin + 2 H+ + Oxygen <=> Erythronolide B + 2 Oxidized ferredoxin + H2O (R05270, EC 1.14.15.35)
p-Xylene + Oxygen + 2 Reduced ferredoxin + 2 H+ <=> 4-Methylbenzyl alcohol + 2 Oxidized ferredoxin + H2O (R05288, EC 1.14.15.26)
4-Hydroxybenzoyl-CoA + Reduced ferredoxin <=> Benzoyl-CoA + Oxidized ferredoxin + H2O (R05316, EC 1.1.7.1)
o-Xylene + Oxygen + 2 Reduced ferredoxin + 2 H+ <=> 2-Methylbenzyl alcohol + 2 Oxidized ferredoxin + H2O (R05442, EC 1.14.15.26)
m-Xylene + Oxygen + 2 Reduced ferredoxin + 2 H+ <=> 3-Methylbenzyl alcohol + 2 Oxidized ferredoxin + H2O (R05443, EC 1.14.15.26)
Acetylene + Reduced ferredoxin + 2 H+ + ATP + H2O <=> Ethylene + Oxidized ferredoxin + ADP + Orthophosphate (R05496, EC 1.18.6.1)
Choline + Oxygen + 2 Reduced ferredoxin + 2 H+ <=> Betaine aldehyde hydrate + H2O + 2 Oxidized ferredoxin (R05739, EC 1.14.15.7)
Biliverdin + 4 Reduced ferredoxin <=> (3Z)-Phycocyanobilin + 4 Oxidized ferredoxin (R05817, EC 1.3.7.5)
Biliverdin + Reduced ferredoxin <=> 15,16-Dihydrobiliverdin + Oxidized ferredoxin (R05818, EC 1.3.7.2)
15,16-Dihydrobiliverdin + Reduced ferredoxin <=> (3Z)-Phycoerythrobilin + Oxidized ferredoxin (R05819, EC 1.3.7.3)
1-Hydroxy-2-methyl-2-butenyl 4-diphosphate + 2 Reduced ferredoxin + 2 H+ <=> Isopentenyl diphosphate + 2 Oxidized ferredoxin + H2O (R05884, EC 1.17.7.4)
Chlorophyllide + Oxidized ferredoxin + 2 ADP + 2 Orthophosphate <=> Protochlorophyllide + Reduced ferredoxin + 2 ATP + 2 H2O (R06282, EC 1.3.7.7)
10-Deoxymethymycin + 2 Reduced ferredoxin + Oxygen + 2 H+ <=> Neomethymycin + 2 Oxidized ferredoxin + H2O (R06462, EC 1.14.15.33)
10-Deoxymethymycin + 2 Reduced ferredoxin + Oxygen + 2 H+ <=> Methymycin + 2 Oxidized ferredoxin + H2O (R06463, EC 1.14.15.33)
Narbomycin + 2 Reduced ferredoxin + 2 H+ + Oxygen <=> Pikromycin + 2 Oxidized ferredoxin + H2O (R06464, EC 1.14.15.33)
Zeaxanthin + 2 Reduced ferredoxin + 2 H+ + Oxygen <=> Antheraxanthin + 2 Oxidized ferredoxin + H2O (R06946, EC 1.14.15.21)
Antheraxanthin + 2 Reduced ferredoxin + 2 H+ + Oxygen <=> Violaxanthin + 2 Oxidized ferredoxin + H2O (R06947, EC 1.14.15.21)
CO + H2O + 2 Oxidized ferredoxin <=> CO2 + 2 Reduced ferredoxin + 2 H+ (R07157, EC 1.2.7.4)
Aldehyde + H2O + 2 Oxidized ferredoxin <=> Carboxylate + 2 Reduced ferredoxin + 2 H+ (R07158, EC 1.2.7.5)
D-Glyceraldehyde 3-phosphate + H2O + 2 Oxidized ferredoxin <=> 3-Phospho-D-glycerate + 2 H+ + 2 Reduced ferredoxin (R07159, EC 1.2.7.6)
3-Methyl-2-oxobutanoic acid + CoA + 2 Oxidized ferredoxin <=> 2-Methylpropanoyl-CoA + CO2 + 2 Reduced ferredoxin + H+ (R07160, EC 1.2.7.7)
Indolepyruvate + CoA + Oxidized ferredoxin <=> S-2-(Indol-3-yl)acetyl-CoA + CO2 + Reduced ferredoxin (R07161, EC 1.2.7.8)
Choline + Oxygen + 2 Reduced ferredoxin + 2 H+ <=> Betaine aldehyde + 2 H2O + 2 Oxidized ferredoxin (R07409, EC 1.14.15.7)
Spirilloxanthin + 2 Oxygen + 4 Reduced ferredoxin + 4 H+ <=> 2-Ketospirilloxanthin + 3 H2O + 4 Oxidized ferredoxin (R07525, EC 1.14.15.9)
2-Ketospirilloxanthin + 2 Oxygen + 4 Reduced ferredoxin + 4 H+ <=> 2,2'-Diketospirilloxanthin + 3 H2O + 4 Oxidized ferredoxin (R07526, EC 1.14.15.9)
alpha-Carotene + 2 Reduced ferredoxin + H+ + Oxygen <=> Zeinoxanthin + 2 Oxidized ferredoxin + H2O (R07530, EC 1.14.15.24, 1.14.-.-)
Spheroidene + 2 Oxygen + 4 Reduced ferredoxin + 4 H+ <=> Spheroidenone + 3 H2O + 4 Oxidized ferredoxin (R07537, EC 1.14.15.9)
Hydroxyspheroidene + 2 Oxygen + 4 Reduced ferredoxin + 4 H+ <=> Hydroxyspheroidenone + 3 H2O + 4 Oxidized ferredoxin (R07538, EC 1.14.15.9)
beta-Carotene + 2 Reduced ferredoxin + H+ + Oxygen <=> beta-Cryptoxanthin + 2 Oxidized ferredoxin + H2O (R07558, EC 1.14.15.24, 1.14.13.-)
beta-Cryptoxanthin + 2 Reduced ferredoxin + H+ + Oxygen <=> Zeaxanthin + 2 Oxidized ferredoxin + H2O (R07559, EC 1.14.15.24, 1.14.13.-)
Echinenone + 2 Reduced ferredoxin + H+ + Oxygen <=> 3'-Hydroxyechinenone + 2 Oxidized ferredoxin + H2O (R07561, EC 1.14.15.24, 1.14.13.-)
Echinenone + 2 Reduced ferredoxin + H+ + Oxygen <=> 3-Hydroxyechinenone + 2 Oxidized ferredoxin + H2O (R07562, EC 1.14.15.24)
Canthaxanthin + 2 Reduced ferredoxin + H+ + Oxygen <=> Phoenicoxanthin + 2 Oxidized ferredoxin + H2O (R07568, EC 1.14.15.24)
3'-Hydroxyechinenone + 2 Reduced ferredoxin + H+ + Oxygen <=> Adonixanthin + 2 Oxidized ferredoxin + H2O (R07569, EC 1.14.15.24)
3-Hydroxyechinenone + 2 Reduced ferredoxin + H+ + Oxygen <=> Adonixanthin + 2 Oxidized ferredoxin + H2O (R07570, EC 1.14.15.24)
Phoenicoxanthin + 2 Reduced ferredoxin + H+ + Oxygen <=> Astaxanthin + 2 Oxidized ferredoxin + H2O (R07572, EC 1.14.15.24)
alpha-Cryptoxanthin + 2 Reduced ferredoxin + H+ + Oxygen <=> Lutein + 2 Oxidized ferredoxin + H2O (R07851, EC 1.14.15.24)
Hexadecanoyl-[acp] + 2 Reduced ferredoxin + Oxygen + 2 H+ <=> Hexadecenoyl-[acyl-carrier protein] + 2 Oxidized ferredoxin + 2 H2O (R08161, EC 1.14.19.2)
Dimethylallyl diphosphate + 2 Oxidized ferredoxin + H2O <=> 1-Hydroxy-2-methyl-2-butenyl 4-diphosphate + 2 Reduced ferredoxin + 2 H+ (R08210, EC 1.17.7.4)
4-Methyl-2-oxopentanoate + CoA + 2 Oxidized ferredoxin <=> 3-Methylbutanoyl-CoA + CO2 + 2 Reduced ferredoxin + H+ (R08566, EC 1.2.7.7)
(S)-3-Methyl-2-oxopentanoic acid + CoA + 2 Oxidized ferredoxin <=> (S)-2-Methylbutanoyl-CoA + CO2 + 2 Reduced ferredoxin + H+ (R08567, EC 1.2.7.7)
D-Glyceraldehyde + H2O + Oxidized ferredoxin <=> D-Glycerate + H+ + Reduced ferredoxin (R08571, EC 1.2.7.5)
2-C-Methyl-D-erythritol 2,4-cyclodiphosphate + 2 Reduced ferredoxin <=> 1-Hydroxy-2-methyl-2-butenyl 4-diphosphate + H2O + 2 Oxidized ferredoxin (R08689, EC 1.17.7.1)
2 Flaviolin + 2 Reduced ferredoxin + 2 H+ + Oxygen <=> 3,3'-Biflaviolin + 2 Oxidized ferredoxin + 2 H2O (R08912, EC 1.14.19.69, 1.14.21.7)
2 Flaviolin + 2 Reduced ferredoxin + 2 H+ + Oxygen <=> 3,8'-Biflaviolin + 2 Oxidized ferredoxin + 2 H2O (R08913, EC 1.14.19.69, 1.14.21.7)
Pheophorbide a + 2 Reduced ferredoxin + 2 H+ + Oxygen <=> Red chlorophyll catabolite + 2 Oxidized ferredoxin (R08921, EC 1.14.15.17)
dTDP-4-oxo-2,6-dideoxy-D-glucose + Reduced ferredoxin + H+ <=> dTDP-4-oxo-2,3,6-trideoxy-D-glucose + H2O + Oxidized ferredoxin (R08930, EC 4.2.1.164)
Primary fluorescent chlorophyll catabolite + 2 Oxidized ferredoxin <=> Red chlorophyll catabolite + 2 Reduced ferredoxin + 2 H+ (R09032, EC 1.3.7.12)
Chlorophyllide + 2 Reduced ferredoxin + ATP + H2O + 2 H+ <=> 3-Vinylbacteriochlorophyllide a + 2 Oxidized ferredoxin + ADP + Orthophosphate (R09053, EC 1.3.7.15)
3-Hydroxyethylchlorophyllide a + 2 Reduced ferredoxin + ATP + H2O + 2 H+ <=> 3-Hydroxyethylbacteriochlorophyllide a + 2 Oxidized ferredoxin + ADP + Orthophosphate (R09060, EC 1.3.7.15)
7(1)-Hydroxychlorophyll a + 2 Reduced ferredoxin + 2 H+ <=> Chlorophyll a + 2 Oxidized ferredoxin + H2O (R09071, EC 1.17.7.2)
Methyl-Co(III) corrinoid protein + CoA + CO2 + Reduced ferredoxin <=> Acetyl-CoA + Co(I) corrinoid protein + H2O + Oxidized ferredoxin (R09317, EC 1.2.7.4, 2.3.1.169)
Oxalate + 2 Oxidized ferredoxin <=> 2 CO2 + 2 Reduced ferredoxin + 2 H+ (R09486, EC 1.2.7.10)
(3Z)-Phycoerythrobilin + 2 Oxidized ferredoxin <=> Biliverdin + 2 Reduced ferredoxin (R09491, EC 1.3.7.6)
2 Reduced ferredoxin + Thioredoxin disulfide + 2 H+ <=> 2 Oxidized ferredoxin + Thioredoxin (R09502, EC 1.8.7.2)
2 Hydrogen + NAD+ + 2 Oxidized ferredoxin <=> 5 H+ + NADH + 2 Reduced ferredoxin (R09508, EC 1.12.1.4)
Reduced plastocyanin + Oxidized ferredoxin + hn <=> Oxidized plastocyanin + Reduced ferredoxin (R09542, EC 1.97.1.12)
beta-Carotene + 4 Reduced ferredoxin + 2 H+ + 2 Oxygen <=> Zeaxanthin + 4 Oxidized ferredoxin + 2 H2O (R09747, EC 1.14.15.24)
Pentalenene + 2 Reduced ferredoxin + 2 H+ + Oxygen <=> Pentalen-13-ol + 2 Oxidized ferredoxin + H2O (R09812, EC 1.14.15.32, 1.14.13.133)
Pentalen-13-ol + 2 Reduced ferredoxin + 2 H+ + Oxygen <=> Pentalen-13-al + 2 Oxidized ferredoxin + 2 H2O (R09813, EC 1.14.15.32, 1.14.13.133)
Pentalenene + 4 Reduced ferredoxin + 4 H+ + 2 Oxygen <=> Pentalen-13-al + 4 Oxidized ferredoxin + 3 H2O (R09814, EC 1.14.15.32)
Cholest-4-en-3-one + 2 Reduced ferredoxin + 2 H+ + Oxygen <=> (25S)-26-Hydroxycholest-4-en-3-one + 2 Oxidized ferredoxin + H2O (R09859, EC 1.14.15.29)
Androsta-1,4-diene-3,17-dione + 2 Reduced ferredoxin + 2 H+ + Oxygen <=> 9alpha-Hydroxyandrosta-1,4-diene-3,17-dione + 2 Oxidized ferredoxin + H2O (R09860, EC 1.14.15.30)
Zeaxanthin + 4 Reduced ferredoxin + 4 H+ + 2 Oxygen <=> Violaxanthin + 4 Oxidized ferredoxin + 2 H2O (R10070, EC 1.14.15.21)
L-Glutamate + 2 Oxidized ferredoxin + H2O <=> Ammonia + 2-Oxoglutarate + 2 Reduced ferredoxin + 2 H+ (R10086, EC 1.4.7.1)
1-Deoxypentalenate + Reduced ferredoxin + Oxygen <=> Pentalenate + Oxidized ferredoxin + H2O (R10158, EC 1.14.15.11)
Pentalenolactone F + Oxygen + 2 Reduced ferredoxin + 2 H+ <=> Pentalenolactone + 2 Oxidized ferredoxin + 2 H2O (R10162, EC 1.14.19.8)
Cyclo(L-leucyl-L-leucyl) + 6 Reduced ferredoxin + 3 Oxygen <=> Pulcherriminic acid + 6 Oxidized ferredoxin + 4 H2O (R10322, EC 1.14.15.13)
Cyclo(L-tyrosyl-L-tyrosyl) + 2 Reduced ferredoxin + 2 H+ + Oxygen <=> Mycocyclosin + 2 Oxidized ferredoxin + 2 H2O (R10323, EC 1.14.19.70, 1.14.21.9)
2-Oxo acid + CoA + 2 Oxidized ferredoxin <=> Acyl-CoA + CO2 + 2 Reduced ferredoxin + 2 H+ (R10516, EC 1.2.7.11)
Reduced coenzyme F420 + 2 Oxidized ferredoxin <=> Coenzyme F420 + 2 Reduced ferredoxin + 2 H+ (R10603, EC 1.5.7.2)
Narbomycin + 2 Reduced ferredoxin + 2 H+ + Oxygen <=> Neopikromycin + 2 Oxidized ferredoxin + H2O (R10626, EC 1.14.15.33, 1.14.13.185)
Narbomycin + 4 Reduced ferredoxin + 4 H+ + 2 Oxygen <=> Novapikromycin + 4 Oxidized ferredoxin + 2 H2O (R10627, EC 1.14.15.33, 1.14.13.185)
10-Deoxymethymycin + 4 Reduced ferredoxin + 4 H+ + 2 Oxygen <=> Novamethymycin + 4 Oxidized ferredoxin + 2 H2O (R10628, EC 1.14.15.33, 1.14.13.185)
20-Oxo-5-O-beta-mycaminosyltylactone + 2 Reduced ferredoxin + 2 H+ + Oxygen <=> 5-O-beta-D-Mycaminosyltylonolide + 2 Oxidized ferredoxin + H2O (R10656, EC 1.14.15.34)
2-Hydroxy-5-methyl-1-naphthoate + 2 Reduced ferredoxin + 2 H+ + Oxygen <=> 2,7-Dihydroxy-5-methyl-1-naphthoate + 2 Oxidized ferredoxin + H2O (R10796, EC 1.14.15.31)
Nocardicin C + 4 Reduced ferredoxin + 4 H+ + 2 Oxygen <=> Nocardicin A + 4 Oxidized ferredoxin + 3 H2O (R10882, EC 1.14.15.43, 1.14.13.-)
Hexadecanoyl-[acp] + 2 Reduced ferredoxin + Oxygen + 2 H+ <=> (4Z)-Hexadec-4-enoyl-[acyl-carrier protein] + 2 Oxidized ferredoxin + 2 H2O (R11108, EC 1.14.19.11)
Hexadecanoyl-[acp] + 2 Reduced ferredoxin + Oxygen + 2 H+ <=> (6Z)-Hexadec-6-enoyl-[acyl-carrier protein] + 2 Oxidized ferredoxin + 2 H2O (R11109, EC 1.14.19.26)
Pheophorbide a + 2 Reduced ferredoxin + 2 H+ + Oxygen <=> Epoxypheophorbide a + 2 Oxidized ferredoxin + H2O (R11227, EC 1.14.15.17)
Testosterone + Reduced ferredoxin + Oxygen + H+ <=> 1alpha-Hydroxytestosterone + H2O + Oxidized ferredoxin (R11349, EC 1.14.15.19)
(25S)-26-Hydroxycholest-4-en-3-one + 2 Reduced ferredoxin + 2 H+ + Oxygen <=> (25S)-26-Oxocholest-4-en-3-one + 2 Oxidized ferredoxin + 2 H2O (R11355, EC 1.14.15.29)
(25S)-26-Oxocholest-4-en-3-one + 2 Reduced ferredoxin + 2 H+ + Oxygen <=> Delta4-Dafachronic acid + 2 Oxidized ferredoxin + H2O (R11356, EC 1.14.15.29)
Cholest-4-en-3-one + 6 Reduced ferredoxin + 6 H+ + 3 Oxygen <=> Delta4-Dafachronic acid + 6 Oxidized ferredoxin + 4 H2O (R11357, EC 1.14.15.29)
Vitamin D3 + Oxygen + 2 Reduced ferredoxin + 2 H+ <=> Calcidiol + 2 Oxidized ferredoxin + H2O (R11458, EC 1.14.15.22)
Calcidiol + Oxygen + 2 Reduced ferredoxin + 2 H+ <=> Calcitriol + 2 Oxidized ferredoxin + H2O (R11459, EC 1.14.15.22)
dTDP-4-amino-4,6-dideoxy-D-glucose + Reduced ferredoxin + Oxygen <=> dTDP-4-hydroxyamino-4,6-dideoxy-alpha-D-glucose + Oxidized ferredoxin + H2O (R11468, EC 1.14.15.-)
Protochlorophyllide + 2 Oxidized ferredoxin <=> Divinylprotochlorophyllide + 2 Reduced ferredoxin + 2 H+ (R11519, EC 1.3.7.13)
Bacteriochlorophyllide g + 2 Oxidized ferredoxin + ADP + Orthophosphate <=> Divinyl chlorophyllide a + 2 Reduced ferredoxin + ATP + H2O + 2 H+ (R11531, EC 1.3.7.14)
Heme + 6 Reduced ferredoxin + 3 Oxygen + 6 H+ <=> Biliverdin + Fe2+ + CO + 6 Oxidized ferredoxin + 3 H2O (R11579, EC 1.14.15.20)
Dihydrocaffeoyl-CoA + 2 NAD+ + 2 Reduced ferredoxin <=> Caffeoyl-CoA + 2 NADH + 2 Oxidized ferredoxin (R11674, EC 1.3.1.108)
Butanoyl-CoA + 2 NAD+ + 2 Reduced ferredoxin <=> Crotonoyl-CoA + 2 NADH + 2 Oxidized ferredoxin (R11675, EC 1.3.1.109)
Lactate + 2 NAD+ + 2 Reduced ferredoxin <=> Pyruvate + 2 NADH + 2 Oxidized ferredoxin (R11676, EC 1.1.1.436)
Formylmethanofuran + 2 Oxidized ferredoxin + H2O <=> Methanofuran + 2 Reduced ferredoxin + CO2 + 2 H+ (R11743, EC 1.2.7.12)
Butachlor + 2 Reduced ferredoxin + Oxygen <=> 2-Chloro-N-(2,6-diethylphenyl)acetamide + Butyl formate + 2 Oxidized ferredoxin + H2O (R11812, EC 1.14.15.23)
2 Formate + NAD+ + 2 Oxidized ferredoxin <=> 2 CO2 + NADH + H+ + 2 Reduced ferredoxin (R11818, EC 1.17.1.11)
Coenzyme B + Coenzyme M + 2 Coenzyme F420 + 2 Reduced ferredoxin + 2 H+ <=> Coenzyme M 7-mercaptoheptanoylthreonine-phosphate heterodisulfide + 2 Reduced coenzyme F420 + 2 Oxidized ferredoxin (R11928, EC 1.8.98.4)
Coenzyme B + Coenzyme M + 2 Oxidized ferredoxin <=> Coenzyme M 7-mercaptoheptanoylthreonine-phosphate heterodisulfide + 2 Reduced ferredoxin + 2 H+ (R11931, EC 1.8.7.3)
Coenzyme B + Coenzyme M + 2 Reduced ferredoxin + 2 H+ <=> Coenzyme M 7-mercaptoheptanoylthreonine-phosphate heterodisulfide + 2 Oxidized ferredoxin + 2 Hydrogen (R11943, EC 1.8.98.5)
Coenzyme B + Coenzyme M + 2 Reduced ferredoxin + 2 CO2 + 2 H+ <=> Coenzyme M 7-mercaptoheptanoylthreonine-phosphate heterodisulfide + 2 Oxidized ferredoxin + 2 Formate (R11944, EC 1.8.98.6)
beta-Dihydromenaquinone-9 + 2 Reduced ferredoxin + Oxygen <=> omega-Hydroxy-beta-dihydromenaquinone-9 + 2 Oxidized ferredoxin + H2O (R12073, EC 1.14.15.27)
Dihydrorhizobitoxine + 2 Reduced ferredoxin + Oxygen + 2 H+ <=> Rhizobitoxine + 2 Oxidized ferredoxin + 2 H2O (R12074, EC 1.14.19.61)
12 Reduced ferredoxin + 12 H+ + Nitrogen + 40 ATP + 40 H2O <=> 12 Oxidized ferredoxin + 3 Hydrogen + 2 Ammonia + 40 ADP + 40 Orthophosphate (R12084, EC 1.18.6.2)
14alpha-Methylsteroid + 6 Reduced ferredoxin + 6 H+ + 3 Oxygen <=> Delta14-Steroid + Formate + 6 Oxidized ferredoxin + 4 H2O (R12317, EC 1.14.15.36)
14alpha-Methylsteroid + 2 Reduced ferredoxin + 2 H+ + Oxygen <=> 14alpha-Hydroxymethylsteroid + 2 Oxidized ferredoxin + H2O (R12318, EC 1.14.15.36)
14alpha-Hydroxymethylsteroid + 2 Reduced ferredoxin + 2 H+ + Oxygen <=> 14alpha-Formylsteroid + 2 Oxidized ferredoxin + 2 H2O (R12321, EC 1.14.15.36)
14alpha-Formylsteroid + 2 Reduced ferredoxin + 2 H+ + Oxygen <=> Delta14-Steroid + Formate + 2 Oxidized ferredoxin + H2O (R12322, EC 1.14.15.36)
Lanosterol + 6 Reduced ferredoxin + 6 H+ + 3 Oxygen <=> 4,4-Dimethyl-5alpha-cholesta-8,14,24-trien-3beta-ol + Formate + 6 Oxidized ferredoxin + 4 H2O (R12323, EC 1.14.15.36)
Luteothin + 4 Reduced ferredoxin + 2 Oxygen + 4 H+ <=> Aureothin + 4 Oxidized ferredoxin + 3 H2O (R12324, EC 1.14.15.37)
Luteothin + 2 Reduced ferredoxin + Oxygen + 2 H+ <=> (7R)-7-Hydroxyluteothin + 2 Oxidized ferredoxin + H2O (R12325, EC 1.14.15.37)
(7R)-7-Hydroxyluteothin + 2 Reduced ferredoxin + Oxygen + 2 H+ <=> Aureothin + 2 Oxidized ferredoxin + 2 H2O (R12326, EC 1.14.15.37)
Hydrogen sulfide + L-Aspartate 4-semialdehyde + 2 Reduced ferredoxin + 2 H+ <=> L-Homocysteine + H2O + 2 Oxidized ferredoxin (R12505, EC 2.8.1.16)
N,N-Dimethyl-N'-phenylurea compound + Reduced ferredoxin + Oxygen + H+ <=> N-Methyl-N'-phenylurea compound + Oxidized ferredoxin + Formaldehyde + H2O (R12673, EC 1.14.15.38)
Decanoyl-[acp] + 4 Reduced ferredoxin + 2 Oxygen + 4 H+ <=> Dec-9-ynoyl-[acyl-carrier protein] + 4 Reduced ferredoxin + 4 H2O (R12715, EC 1.14.19.78)
Decanoyl-[acp] + 2 Reduced ferredoxin + Oxygen + 2 H+ <=> Dec-9-enoyl-[acyl-carrier protein] + 2 Oxidized ferredoxin + 2 H2O (R12716, EC 1.14.19.78)
Dec-9-enoyl-[acyl-carrier protein] + 2 Reduced ferredoxin + Oxygen + 2 H+ <=> Dec-9-ynoyl-[acyl-carrier protein] + 2 Oxidized ferredoxin + 2 H2O (R12717, EC 1.14.19.78)
N,N-Dimethylglycine + 2 Oxidized ferredoxin + H2O <=> Sarcosine + Formaldehyde + 2 Reduced ferredoxin + 2 H+ (R13028, EC 1.5.7.3)
Sarcosine + 2 Oxidized ferredoxin + H2O <=> Glycine + Formaldehyde + 2 Reduced ferredoxin + 2 H+ (R13029, EC 1.5.7.3)
(R)-Lactate + 2 NAD+ + 2 Reduced ferredoxin <=> Pyruvate + 2 NADH + 2 Oxidized ferredoxin (R13049, EC 1.1.1.436)
(S)-Lactate + 2 NAD+ + 2 Reduced ferredoxin <=> Pyruvate + 2 NADH + 2 Oxidized ferredoxin (R13050, EC 1.1.1.436)
3 ATP + NADPH + 3 CO2 + HCO3- + NADH + 4 Reduced ferredoxin + Hydroquinone + 6 H+ <=> 3 ADP + NADP+ + Oxaloacetate + 3 Orthophosphate + NAD+ + 4 Oxidized ferredoxin + Quinone + H2O (R13206)
3 ATP + NADPH + 4 CO2 + NADH + 4 Reduced ferredoxin + Hydroquinone + 6 H+ <=> 2 ADP + AMP + NADP+ + Oxaloacetate + 2 Orthophosphate + Diphosphate + NAD+ + 4 Oxidized ferredoxin + Quinone (R13207)
ATP + 2 NADPH + 2 CO2 + CoA + NADH + 2 Reduced ferredoxin + 5 H+ <=> ADP + 2 NADP+ + Acetyl-CoA + Orthophosphate + NAD+ + 2 Oxidized ferredoxin + 2 H2O (R13208)
3 ATP + 2 NADPH + 2 CO2 + CoA + 2 Reduced ferredoxin + Hydroquinone + H2O + 4 H+ <=> ADP + 2 AMP + 2 NADP+ + Acetyl-CoA + 3 Orthophosphate + Diphosphate + 2 Oxidized ferredoxin + Quinone (R13210)
3 ATP + NADPH + 3 CO2 + HCO3- + 2 NADH + 4 Reduced ferredoxin + 7 H+ <=> 3 ADP + NADP+ + Oxaloacetate + 3 Orthophosphate + 2 NAD+ + 4 Oxidized ferredoxin + H2O (R13222)
Cyclohexane-1-carboxylate + 2 Reduced ferredoxin + Oxygen + 2 H+ <=> trans-4-Hydroxycyclohexanecarboxylate + 2 Oxidized ferredoxin + H2O (R13327, EC 1.14.15.40)
Alkanesulfonate + H2O + 2 Oxidized ferredoxin <=> Aldehyde + Sulfite + 2 Reduced ferredoxin (R13385, EC 1.97.1.13)
Aldehyde + H2O + Oxidized ferredoxin <=> Carboxylate + 2 Reduced ferredoxin + H+ (R13386, EC 1.97.1.13)
Alkanesulfonate + 2 H2O + 4 Oxidized ferredoxin <=> Carboxylate + Sulfite + 4 Reduced ferredoxin + H+ (R13387, EC 1.97.1.13)
L-Tryptophan + Nitric oxide + Oxygen + Reduced ferredoxin + H+ <=> 4-Nitro-L-tryptophan + H2O + Oxidized ferredoxin (R13417, EC 1.14.15.41)
Met-Arg-Tyr-Leu-His + Nitric oxide + Oxygen + Reduced ferredoxin + H+ <=> Met-Arg-(3-NO2)-Tyr-Leu-His + H2O + Oxidized ferredoxin (R13422, EC 1.14.15.42)
Nocardicin C + 2 Reduced ferredoxin + Oxygen + 2 H+ <=> 2'-N-Hydroxynocardicin C + 2 Oxidized ferredoxin + H2O (R13423, EC 1.14.15.43)
2'-N-Hydroxynocardicin C + 2 Reduced ferredoxin + Oxygen + 2 H+ <=> 2'-N,N-Dihydroxynocardicin C + 2 Oxidized ferredoxin + H2O (R13424, EC 1.14.15.43)

Modules
Photosystem I (M00163)

Cross-references
PubChem: 3438
ChEBI: 17513
